Canrenoic Acid
Rattus norvegicus, Comparative Toxicogenomics Database, MeSH D002191

Interactions in context:
- [Diethylnitrosamine co-treated with Dietary Fats co-treated with Canrenoic Acid co-treated with isoquercitrin analog] results in increased expression of CAT mRNA (PMID 30298849)
- [Diethylnitrosamine co-treated with Dietary Fats co-treated with Canrenoic Acid] results in increased expression of CYBA mRNA (PMID 30298849)
- Canrenoic Acid inhibits the reaction [Sodium, Dietary deficiency results in increased expression of HNRNPA2B1 mRNA] (PMID 23139218)
- [Diethylnitrosamine co-treated with Dietary Fats co-treated with Canrenoic Acid co-treated with isoquercitrin analog] results in increased expression of NR3C2 mRNA (PMID 30298849)
- [Diethylnitrosamine co-treated with Dietary Fats co-treated with Canrenoic Acid] results in increased expression of PNPLA2 mRNA (PMID 30298849)
- [Diethylnitrosamine co-treated with Dietary Fats co-treated with Canrenoic Acid] results in increased expression of POLDIP2 mRNA (PMID 30298849)

Effects on cell and tissue processes:
- Canrenoic Acid results in decreased chemical synaptic transmission, in Perforant Pathway, Neurons (PMID 14519453)
- Canrenoic Acid promotes the reaction [[Diethylnitrosamine co-treated with Dietary Fats] results in decreased drinking behavior] (PMID 30298849)
- Canrenoic Acid inhibits the reaction [[Diethylnitrosamine co-treated with Dietary Fats] results in increased negative regulation of organ growth], in Kidney (PMID 30298849)
- Canrenoic Acid inhibits the reaction [[Diethylnitrosamine co-treated with Dietary Fats] results in increased positive regulation of multicellular organism growth], in Body Regions (PMID 30298849)
